Reaction: hydrogen sulfide (MNXM1366460) + 3 an oxidized ferredoxin [iron-sulfur] cluster (MNXM178) + 3 H2O (WATER) = 3 a reduced ferredoxin [iron-sulfur] cluster (MNXM169) + sulfite (MNXM726339)
Not balanced or not checked.

The same reaction in each source database:
- ModelSEED: 3 H2O + H2S + 3 Oxidizedferredoxin = 6 H+ + Sulfite + 3 Reducedferredoxin

Names: sulphite reductase; Hydrogen-sulfide:ferredoxin oxidoreductase; R_R00859_c; assimilatory sulfite reductase (ferredoxin)
EC numbers: 1.8.7.1 (assimilatory sulfite reductase (ferredoxin))
Source identifiers: ModelSEED rxn05902
MetaNetX MNXR135077
